MNXR120599: reaction in the MetaNetX namespace

Reaction: 3-hydroxytrichothecene + 2 H2O = trichotriol
Mass and charge balanced.

The same reaction in each source database:
- MetaCyc RXN-17034: trichotriol => isotrichodermol + 2 H2O
- ModelSEED rxn40573: trichotriol = 2 H2O + 3-hydroxytrichothecene
